Reaction: NADH + 2-C-methyl-D-erythritol 2,4-cyclic diphosphate + H(+) = 1-hydroxy-2-methyl-2-(E)-butenyl 4-diphosphate + NAD(+) + H2O
Mass and charge balanced.

The same reaction in each source database:
- BiGG: 1-hydroxy-2-methyl-2-(E)-butenyl 4-diphosphate + H2O H2O + Nicotinamide adenine dinucleotide = 2-C-methyl-D-erythritol 2,4-cyclodiphosphate + Nicotinamide adenine dinucleotide - reduced
- VMH: Nicotinamide adenine dinucleotide - reduced + 2-C-methyl-D-erythritol 2,4-cyclodiphosphate => Water + Nicotinamide adenine dinucleotide + 1-hydroxy-2-methyl-2-(E)-butenyl 4-diphosphate

Names: 2C-methyl-D-erythritol 2,4 cyclodiphosphate dehydratase

Source identifiers: BiGG MECDPDH2, VMH MECDPDH2
MetaNetX MNXR195504
